RHEA:25621: halimadienyl-diphosphate synthase

Enzyme classification: EC 5.5.1.16, halimadienyl-diphosphate synthase
Equation: geranylgeranyl diphosphate = tuberculosinyl diphosphate
Left side:
- geranylgeranyl diphosphate [geranylgeranyl diphosphate(3−)]: CHEBI:57533; formula C20H33O7P2, charge -3; SMILES CC(C)=CCCC(C)=CCCC(C)=CCCC(C)=CCOP(=O)([O-])OP(=O)([O-])[O-]
Right side:
- tuberculosinyl diphosphate [tuberculosinyl diphosphate(3−)]: CHEBI:58822; formula C20H33O7P2, charge -3; SMILES C/C(=C\COP(=O)([O-])OP(=O)([O-])[O-])CC[C@@]1(C)[C@@H]2CCCC(C)(C)C2=CC[C@@H]1C
Reaction SMILES (left to right): CC(C)=CCCC(C)=CCCC(C)=CCCC(C)=CCOP(=O)([O-])OP(=O)([O-])[O-]>>[H][C@@]12CCCC(C)(C)C1=CC[C@H](C)[C@@]2(C)CC/C(C)=C/COP(=O)([O-])OP(=O)([O-])[O-]
Status: approved, chemically balanced.
Gene Ontology function: GO:0035439 halimadienyl-diphosphate synthase activity
Cross-references: MetaCyc RXN-9457; KEGG R09715

Enzymes curated in Swiss-Prot (1 proteins, 1 organisms):
- Mycobacterium tuberculosis (strain ATCC 25618 / H37Rv): Rv3377c, Type B diterpene cyclase (O50406; experimental; PMID:15719101, PMID:19618417)

Literature: PMID:19618417, PMID:15719101
